A KEGG ortholog group

Name of this ortholog: MFS transporter, DHA2 family, siderophore transporter
KEGG ortholog K29208
